Curated chemical-gene interactions, Comparative Toxicogenomics Database
Organism: Gallotia galloti

The compound results in increased activity of protein modified form:
- BCHE (PMID 12389909)

Interactions in context:
- the compound inhibits the reaction [Dichlorvos results in decreased activity of BCHE protein] (PMID 12558160)
- the compound inhibits the reaction [Paraoxon results in decreased activity of BCHE protein] (PMID 12558160)

Compound: pralidoxime (MeSH C028797)
